ARHGAP17 (Rho GTPase activating protein 17)
Signalling relations curated in SPIKE. Organism: Homo sapiens.

Member of: RhoGAPs (family)
Interacts with: PACSIN1 (Y2H) [PMID 20936779]; NHERF1 [PMID 11285285]